An enzyme

## Reaction
  S-adenosyl-L-methionine + cobalt-factor II = S-adenosyl-L-homocysteine + cobalt-factor III

## Reactions in KEGG
  Cobalt-sirohydrochlorin + S-Adenosyl-L-methionine <=> Cobalt-factor III + S-Adenosyl-L-homocysteine (R05808)

## Substrates
  S-adenosyl-L-methionine; cobalt-factor II

## Products
  S-adenosyl-L-homocysteine; cobalt-factor III

## Pathways
  Porphyrin metabolism (map00860)
  Metabolic pathways (map01100)

The enzyme described above: cobalt-factor II C20-methyltransferase
EC 2.1.1.151
Class: Transferases > Transferring one-carbon groups > Methyltransferases
Systematic name: S-adenosyl-L-methionine:cobalt-factor-II C20-methyltransferase
Also called: CbiL

## Comment
  This enzyme participates in the anaerobic (early cobalt insertion) cobalamin biosynthesis pathway. See EC 2.1.1.130, precorrin-2 C20-methyltransferase, for the equivalent enzyme that participates in the aerobic cobalamin biosynthesis pathway.

## Orthologs
  precorrin-2/cobalt-factor-2 C20-methyltransferase (cobI-cbiL, K03394)

## History
  EC 2.1.1.151 created 2004

## References
  Spencer P et al. Definition of the redox states of cobalt-precorrinoids: investigation of the substrate and redox specificity of CbiL from Salmonella typhimurium. Biochemistry 37:14917-27 (1998) PMID:9778368
